an N(1)-methyladenosine in tRNA + 2-oxoglutarate + O2 = an adenosine in tRNA + formaldehyde + succinate + CO2
Rhea reaction RHEA:54576

Left side:
- an N(1)-methyladenosine in tRNA: GENERIC:12312; reactive part N(1)-methyladenosine 5'-phosphate residue (CHEBI:74491)
- 2-oxoglutarate [2-oxoglutarate(2−)]: CHEBI:16810; formula C5H4O5, charge -2; SMILES O=C([O-])CCC(=O)C(=O)[O-]
- O2 [dioxygen]: CHEBI:15379; formula O2, charge 0; SMILES O=O
Right side:
- an adenosine in tRNA: GENERIC:10242; reactive part AMP residue (CHEBI:74411)
- formaldehyde: CHEBI:16842; formula CH2O, charge 0; SMILES C=O
- succinate [succinate(2−)]: CHEBI:30031; formula C4H4O4, charge -2; SMILES O=C([O-])CCC(=O)[O-]
- CO2 [carbon dioxide]: CHEBI:16526; formula CO2, charge 0; SMILES O=C=O
Reaction SMILES (left to right): *O[C@H]1[C@@H](O)[C@H](N2C=NC3=C2N=CN(C)C3=N)O[C@@H]1COP(*)(=O)[O-].O=C([O-])CCC(=O)C(=O)[O-].O=O>>*O[C@H]1[C@@H](O)[C@H](N2C=NC3=C2N=CN=C3N)O[C@@H]1COP(*)(=O)[O-].[H]C([H])=O.O=C([O-])CCC(=O)[O-].O=C=O
Status: approved, chemically balanced.
General form of 1 reaction(s):
- N(1)-methyladenosine(58) in tRNA + 2-oxoglutarate + O2 = adenosine(58) in tRNA + formaldehyde + succinate + CO2 (RHEA:79019)

Enzymes curated in Swiss-Prot (12 proteins, 8 organisms):
- Homo sapiens (Human): ALKBH1, Nucleic acid dioxygenase ALKBH1 (Q13686; experimental; PMID:27745969); ALKBH7, RNA demethylase ALKBH7, mitochondrial (Q9BT30; physiological direction left-to-right; experimental; PMID:34253897); FTO, Alpha-ketoglutarate-dependent dioxygenase FTO (Q9C0B1; experimental; PMID:30197295)
- Bos taurus (Bovine): ALKBH7, RNA demethylase ALKBH7, mitochondrial (Q2M2S8; physiological direction left-to-right; by similarity)
- Canis lupus familiaris (Dog) (Canis familiaris): FTO, Alpha-ketoglutarate-dependent dioxygenase FTO (F1PLN3; by similarity)
- Mus musculus (Mouse): Alkbh1, Nucleic acid dioxygenase ALKBH1 (P0CB42; by similarity); Fto, Alpha-ketoglutarate-dependent dioxygenase FTO (Q8BGW1; by similarity); Alkbh7, RNA demethylase ALKBH7, mitochondrial (Q9D6Z0; physiological direction left-to-right; by similarity)
- Pongo abelii (Sumatran orangutan) (Pongo pygmaeus abelii): FTO, Alpha-ketoglutarate-dependent dioxygenase FTO (Q5R7X0; by similarity)
- Rattus norvegicus (Rat): Fto, Alpha-ketoglutarate-dependent dioxygenase FTO (Q2A121; by similarity)
- Schizosaccharomyces pombe (strain 972 / ATCC 24843) (Fission yeast): abh1, tRNA demethylase abh1 (O60066; by similarity)
- Xenopus laevis (African clawed frog): fto, Alpha-ketoglutarate-dependent dioxygenase FTO (Q68F54; by similarity)

Literature: PMID:34253897, PMID:27745969
